The IFNG signaling pathway
Atherosclerosis and interferon-γ: New insights and therapeutic targets. Iryna Voloshyna, et al. Trends Cardiovasc Med. ;24(1):10.1016/j.tcm.2013.06.003. PMC3844070, F1

A schematic representation of the IFN-γ signaling pathway. The receptor for IFN-γ consists of two subunits: IFNGR1, the ligand-binding chain and IFNGR2, the signal-transducing chain. Upon interaction of IFN-γ with the ligand-binding chain, it dimerizes with the signal-transducing chain. Ligand-induced receptor clustering activates the Janus kinases JAK1 and JAK2 and phosphorylation of a tyrosine residue on the intracellular domain of IFNGR1. Phospho-STAT1 dimerizes, dissociates from the receptor cytoplasmic domain, and translocates to the nucleus to activate a wide range of IFN-γ-responsive genes. After signaling, the ligand-binding chains are internalized. The chains are then recycled to the cell surface.

Possible Homo sapiens genes, matched automatically to the figure's text: STAT1, IFNGR2, IFNGR1
